Regulation of bone development enabled by asb15b Drer
Organism: Danio rerio
Type: Gene Ontology causal activity model
Gene products: asb15b

Activities:
1. activity of asb15b [PMID 38754570]
   is causally upstream of or within regulation of bone development [PMID 38754570]
Other statements:
- asb15b
- molecular_function
- regulation of bone development